# Ezatiostat hydrochloride (USAN)
KEGG drug D08917

[Properties]
* Formula: C27H35N3O6S. HCl
* Exact mass: 565.2013
* Mol weight: 566.11

[Efficacy]
* Antineoplastic, Glutathione S-transferase inhibitor

[Targets]
* GSTP1

[Pathways of the targets]
* Glutathione metabolism (hsa00480)
* Pathways in cancer (hsa05200)

[Classification]
* Target-based classification of drugs > Enzymes > Transferases (EC2) > Alkyl/Aryl transferases > GSTP1

[Comment]
* Treatment of disorders of bone marrow cellular growth and differentiation

[Cross-references]
* CAS: 286942-97-0
* PubChem: 96025600
* LigandBox: D08917
